Organism: Homo sapiens
Source: HGNC, mainclass

Members (5):
KAT5, KAT6A, KAT6B, KAT7, KAT8

Category: MYST type domain containing lysine acetyltransferases